Pathway figure: STRING connectivity network demonstrating a protein–protein interaction network of predicted functional partners for differentially expressed genes in the brown module
Paper: Signaling pathways and gene co-expression modules associated with cytoskeleton and axon morphology in breast cancer survivors with chronic paclitaxel-induced peripheral neuropathy. Kord M Kober, et al. Mol Pain. 2019;15:1744806919878088. PMC6755139, F3
Automatic matches of the figure's words to Homo sapiens gene names (unchecked): RGCC, DPH3, SERF2, CDC42, ZMAT2, DNAJB2, MAF, USP12, UQCRB, RPL30, RNF14, GABARAP, TPGS2, TESC, OPTN, RIOK3, SNCA, SNX1, DCAF12, ODC1, ASPM, SELENBP1, RPIA, KIF14, HAGH, ABCC4, DPM2, MPP1, CMAS, MBOAT2, RILP, DNA2, GSPT1, NUDT4, RPL26, KAT8, TRAK2, TFR2, EPB42, FECH, ABCG2, TXNRD2, IGF2BP2

Caption: STRING connectivity network demonstrating a protein–protein interaction network of predicted functional partners for differentially expressed genes in the brown module. Nodes represent all proteins produced by a single protein coding gene locus. Edges represent specific or meaningful associations. Node color: axon guidance pathway (KEGG hsa04360) genes (red), second shell of interactors (white). Node size: protein of unknown three-dimensional (3D) structure (small), protein of known or predicted 3D structure (large). Color of the edges connecting the nodes represents the types of evidence supporting the connections: predicted gene neighborhood (green), predicted gene fusions (red), known interactions from experimental evidence (pink), co-expression (black), and text-mining (green). Disconnected nodes in the network are not displayed.
